Regulon: BgaR regulon
Species: Bifidobacterium dentium Bd1
Database: RegPrecise 3
Biological process: Galactosides utilization
Effector: Beta-galactosides
Regulator family: LacI
Regulator locus tag: BDP_0654
Regulog: BgaR - Bifidobacteriaceae
Regulator type: Transcription factor
Size: 5 genes in 3 operons
Method: comparative genomics reconstruction; positions are relative to the first gene's start codon

Regulated operons:
Operon bgaX
  Site: TTTTGTTTGCGTAAACATAT at -124 (score 6)
  bgaX (BDP_0659): Putative beta-galactoside ABC transport system, periplasmic component
Operon abfA1
  Site: ATATGTTTACGCAAACAAAA at -169 (score 6)
  abfA1 (BDP_0658): Alpha-N-arabinofuranosidase (EC 3.2.1.55)
Operon bgaY-bgaZ-bgaB
  Sites: TAATGTTTTCGTCATCATAG at -270 (score 5.1); TTCTGATAACGTAAACATTT at -179 (score 5.5)
  bgaY (BDP_0655): Putative beta-galactoside ABC transport system, permease component 2
  bgaZ (BDP_0656): Putative beta-galactoside ABC transport system, permease component 1
  bgaB (BDP_0657): Beta-galactosidase (EC 3.2.1.23)
